Reaction: beta-D-glucose 1-phosphate (MNXM1106066) = D-glucopyranose 1-phosphate (MNXM1364212)
Mass and charge balanced.
Compounds:
- beta-D-glucose 1-phosphate (MNXM1106066; chebi:57684), C6H11O9P, charge -2, SMILES O=P([O-])([O-])O[C@@H]1O[C@H](CO)[C@@H](O)[C@H](O)[C@H]1O
- D-glucopyranose 1-phosphate (MNXM1364212; chebi:57629), C6H11O9P, charge -2, SMILES O=P([O-])([O-])OC1O[C@H](CO)[C@@H](O)[C@H](O)[C@H]1O

The same reaction in each source database:
- BiGG: Beta D Glucose 1 phosphate C6H11O9P = D-Glucose 1-phosphate

Names: G6PI 1 2

Source identifiers: BiGG G6PI_1_2
MetaNetX MNXR157505
